3-Hydroxyacyl CoA dehydrogenase
Homo sapiens, CORUM

Synonyms: Trifunctional enzyme
Functions: mitochondrion; fatty acid beta-oxidation
Cell line: liver
Purification: molecular sieving
Reference: PMID 8163672

Subunits (2):
- HADHA (hydroxyacyl-CoA dehydrogenase trifunctional multienzyme complex subunit alpha): Trifunctional enzyme subunit alpha, mitochondrial; 4 copies
- HADHB (hydroxyacyl-CoA dehydrogenase trifunctional multienzyme complex subunit beta): Trifunctional enzyme subunit beta, mitochondrial; 4 copies
